MNXR157641: Galactolipid galactosyltransferase(20:5(5Z,8Z,11Z,14Z,17Z)/16:0)

Reaction: 1,2-Diacyl-sn-glycerol(14:0/16:2(9Z,12Z)) + Digalactosyl-diacylglycerol(20:5(5Z,8Z,11Z,14Z,17Z)/16:0) = 1,2-Diacyl-3-O-galactosyl-sn-glycerol(14:0/16:2(9Z,12Z)) + 1,2-Diacyl-3-O-galactosyl-sn-glycerol(20:5(5Z,8Z,11Z,14Z,17Z)/16:0)
Not balanced or not checked.
Compounds:
- 1,2-Diacyl-sn-glycerol(14:0/16:2(9Z,12Z)) (MNXM1091500; biggM:12dgr140162n4)
- Digalactosyl-diacylglycerol(20:5(5Z,8Z,11Z,14Z,17Z)/16:0) (MNXM1092844; biggM:dgdg205n3160)
- 1,2-Diacyl-3-O-galactosyl-sn-glycerol(14:0/16:2(9Z,12Z)) (MNXM1093364; biggM:mgdg140162n4)
- 1,2-Diacyl-3-O-galactosyl-sn-glycerol(20:5(5Z,8Z,11Z,14Z,17Z)/16:0) (MNXM1093377; biggM:mgdg205n3160)

The same reaction in each source database:
- BiGG GGGT_EPA_PALM_9_h (Galactolipid galactosyltransferase(20:5(5Z,8Z,11Z,14Z,17Z)/16:0)): Digalactosyl-diacylglycerol(20:5(5Z,8Z,11Z,14Z,17Z)/16:0) + 1,2-Diacyl-sn-glycerol(14:0/16:2(9Z,12Z)) = 1,2-Diacyl-3-O-galactosyl-sn-glycerol(20:5(5Z,8Z,11Z,14Z,17Z)/16:0) + 1,2-Diacyl-3-O-galactosyl-sn-glycerol(14:0/16:2(9Z,12Z))
